Pathway figure: Vascular endothelial protein tyrosine phosphatase on nitric oxide synthase function in diabetes: from molecular biology to the clinic
Paper: The role of vascular endothelial protein tyrosine phosphatase on nitric oxide synthase function in diabetes: from molecular biology to the clinic. Alberto Fernando Oliveira Justo, et al. J Cell Commun Signal. 2021 Sep;15(3):467-471. PMC8222474, F2
Automatic matches of the figure's words to Homo sapiens gene names (unchecked): KDR, PTPRB, VEGFA, VEGFB, VEGFC, VEGFD, PGF, PIK3CA, PIK3CB, PIK3CD, PIK3CG, PIK3R3, PIK3R4, PIK3R5, PIK3R6, PIK3R1, PIK3R2, AKT1, AKT2, AKT3, NOS3, ENO4, CDH5, PECAM1

Caption: The role of VE-PTP in phosphorylation of eNOS at Ser1177. VE-PTP and VEGFR2 (vascular endothelial growth factor receptor 2) form a complex in resting cells, which VE-PTP acts inhibiting the VEGFR2 pathway. Although, when VEGFR2 is activated by VEGF (vascular endothelial growth factor) the complex is interrupted, which induces the VEGFR2 dimerization and activation, leading to the AKT phosphorylation at Ser473 and consequently on eNOS at Ser1177. On endothelial junctions, the activated junctions complex formed by VE-cadherin, VEGFR2, and CD31 acts in the same signaling pathway of VEGR2, although, VE-PTP acts inactivating this pathway
